Curated chemical-gene interactions, Comparative Toxicogenomics Database
Organism: Pandalus montagui

The compound results in decreased expression of mRNA:
- GPX4, SOD2 (PMID 30345541)

Effects on cell and tissue processes:
- the compound results in decreased appendage development, in Leg (PMID 30345541)
- the compound results in decreased eye pigmentation, in Eye (PMID 30345541)
- the compound affects regulation of chitin biosynthetic process, in Body Regions (PMID 30345541)

Compound: teflubenzuron (MeSH C052595)
